MNXR167542: reaction in the MetaNetX namespace

Reaction: 2 Fe(II)-[cytochrome b5] (MNXM1090125) + a 1,2-saturated fatty acid (MNXM729300) + O2 (MNXM735438) = 2 Fe(III)-[cytochrome b5] (MNXM1090126) + a (2R)-2-hydroxycarboxylate (MNXM729443) + H2O (WATER)
Not balanced or not checked.
Compounds:
- Fe(II)-[cytochrome b5] (MNXM1090125; rheaG:10438)
- a 1,2-saturated fatty acid (MNXM729300; chebi:83955), C2H2O2*, charge -1, SMILES [*]CC(=O)[O-]
- O2 (MNXM735438; chebi:15379), O2, charge 0, SMILES O=O
- Fe(III)-[cytochrome b5] (MNXM1090126; rheaG:10439)
- a (2R)-2-hydroxycarboxylate (MNXM729443; chebi:58314), C2H2O3*, charge -1, SMILES [*][C@@H](O)C(=O)[O-]
- H2O (WATER; mnx:WATER), H2O, charge 0, SMILES [H]O[H]

The same reaction in each source database:
- Rhea 38855: a 1,2-saturated fatty acid + 2 Fe(II)-[cytochrome b5] + O2 + 2 H(+) = a (R)-2-hydroxy fatty acid + 2 Fe(III)-[cytochrome b5] + H2O
